# 30S ribosomal protein S3 (rpsC, b3314, UniProt P0A7V3)

Organism: Escherichia coli K-12 MG1655
General function: translation
Specific function: Binds the lower part of the 30S subunit head. Binds mRNA in the 70S ribosome, positioning it for translation (By similarity).Plays a role in mRNA unwinding by the ribosome, possibly by forming part of a processivity clamp.

## Gene Ontology
Function: cytosolic small ribosomal subunit; mRNA binding; rRNA binding; structural constituent of ribosome; translation